Pathway figure: Mitochondrial DNA Variants in the Pathogenesis of Type 2 Diabetes - Relevance of Asian Population Studies
Paper: Mitochondrial DNA Variants in the Pathogenesis of Type 2 Diabetes - Relevance of Asian Population Studies. Pei-Wen Wang, et al. Rev Diabet Stud. 2009 Winter;6(4):237-246. PMC2836195, F1

Caption: The figure shows the molecular pathway of mitochondrial biogenesis. The two major initial events are transcription and replication of mitochondrial DNA. These events are the pre-requisite for ATP production to fulfill the energy requirements of tissue cells. This is exactly controlled by sequential events in response to environmental or oxidative stress. The activation of the nuclear transcriptional coactivator-PGC-1α gene by these signals triggers the next step in the process. PGC-1α, acting as a coactivator, binds to the corresponding nuclear genes to help the translation of a series of nuclear DNA-encoded respiratory enzymes and mitochondrial transcription factors A (Tfam) and B (mTFB). The latter two proteins are also cooperatively transcribed by specific nuclear respiratory factors (NRF-1 and 2). These factors are then imported into the mitochondrial matrix to activate further processes.
